KMT5B (Homo sapiens): relations recorded in KEGG
The pairs below are inferred automatically from reactions and complexes. Any citations are for those, not for the pair itself.

KMT5B catalyses a step that follows the step catalysed by AMD1; ASMT; BHMT; COMT; COQ3; COQ5; CPOX; GAMT; GNMT; INMT; MAT2B; NNMT; PEMT.
KMT5B catalyses a step that precedes the step catalysed by ASMT; BHMT; COMT; COQ3; COQ5; GAMT; GNMT; INMT; NNMT; PEMT.